Unlocking the power of precision medicine for pediatric low-grade gliomas: molecular characterization for targeted therapies with enhanced safety and efficacy
Unlocking the power of precision medicine for pediatric low-grade gliomas: molecular characterization for targeted therapies with enhanced safety and efficacy. Selene Cipri, et al. Front Oncol. 2023;13:1204829. PMC10311254, F1

MAPK/ERK (green) and PI3K/AKT/mTOR (orange) signaling pathway. In red show the inhibitors and the alterations in gene that are causative to dysregulation of these pathways in pLGGs.

Automatic matches of the figure's words to Homo sapiens gene names (unchecked): PDK1, PTEN, MTOR, TSC1, KRAS, BRAF, NF1
